Reaction: menth-8-en-2-ol:NAD+ oxidoreductase
KEGG reaction R06379

Equation:
(1R,2S,4S)-Neoiso-dihydrocarveol + NAD+ <=> (1R,4S)-Iso-dihydrocarvone + NADH + H+

Compounds:
NAD+ (C00003, C21H28N7O14P2)
NADH (C00004, C21H29N7O14P2)
H+ (C00080, H)
(1R,2S,4S)-Neoiso-dihydrocarveol (C11410, C10H18O)
(1R,4S)-Iso-dihydrocarvone (C11412, C10H16O)

Substrate-product pairs:
NAD+ / NADH (RC00001)
(1R,2S,4S)-Neoiso-dihydrocarveol / (1R,4S)-Iso-dihydrocarvone (RC00154)

Pathways:
Limonene degradation (map00903)

Enzymes:
dihydrocarveol dehydrogenase (EC 1.1.1.296)
